MNXR164103: reaction in the MetaNetX namespace

Reaction: an aequorin 1,2-dioxetan-3-one = an excited state blue fluorescent protein + CO2
Mass and charge balanced.
Compounds:
- an aequorin 1,2-dioxetan-3-one (MNXM1096753; metacycM:Aequorin-dioxetanone), C20H14Ca3N3O3*4, charge 6, SMILES [*]CC1=N(~[*](~[Ca+2])(~[Ca+2])~[Ca+2])C(C2=CC=C([*])C=C2)=CN=C1NC1(CC2=CC=C([*])C=C2)OOC1=O
- an excited state blue fluorescent protein (MNXM1096802; metacycM:Excited-blue-fluorescent-proteins), C19H14Ca3N3O*4, charge 6, SMILES [*]CC1=N(~[*](~[Ca+2])(~[Ca+2])~[Ca+2])C(C2=CC=C([*])C=C2)=CN=C1NC(=O)CC1=CC=C([*])C=C1
- CO2 (MNXM13; chebi:16526), CO2, charge 0, SMILES O=C=O

The same reaction in each source database:
- MetaCyc RXN-18862: an aequorin 1,2-dioxetan-3-one => an excited state blue fluorescent protein + CO2
